# SPAN-X
Organism: Homo sapiens
Source: UniProt family, family

Members (9):
- SPANXA1, SPANXB1, SPANXC, SPANXD, SPANXN1, SPANXN2, SPANXN3, SPANXN4, SPANXN5